Pathway figure: Effect of DLK1 and RTL1 but Not MEG3 or MEG8 on Muscle Gene Expression in Callipyge Lambs
Paper: Effect of DLK1 and RTL1 but Not MEG3 or MEG8 on Muscle Gene Expression in Callipyge Lambs. Jolena N. Fleming-Waddell, et al. PLoS One. 2009;4(10):e7399. PMC2756960, F8
Automatic matches of the figure's words to Homo sapiens gene names (unchecked): IGF1, IGF1R, PTEN, IRS1, PARK7, TXNIP, MTOR
Automatic matches of the figure's words to Mus musculus gene names (unchecked): Pten, Irs1, Park7, Txnip, Mtor

Caption: The diagram depicts the AKT response to IGF-1 signaling which increases protein synthesis. Two regulatory proteins of the AKT/mTOR pathway are differentially expressed in callipyge hypertrophied muscles. Factors that are inhibitory of protein synthesis are indicated in red and stimulatory factors are green. Transcripts that were down-regulated in callipyge (+/CPat) muscle are rectangles and transcripts that were up-regulated in callipyge muscle are cross shaped. In this model, the phosphatase activity of PTEN is inhibited by PARK7 and TXNIP and the AKT/mTOR response to normal physiological levels of growth factors is magnified to increase protein synthesis rates.
